Data on one enzyme class from the literature (BRENDA)
Reaction: cytosine8 in tRNA + H2O = uracil8 in tRNA + NH3

Natural substrates and products:
- cytosine8 in tRNA + H2O -> uracil8 in tRNA + NH3 (all canonical tRNAs have a uridine at position 8, involved in maintaining tRNA tertiary structure. The hyperthermophilic archaeon Methanopyrus kandleri harbors 30 (out of 34) tRNA genes with cytidine at position 8. The enzyme catalyzes C-to-U editing at this location. The presence of this C-to-U editing enzyme guarantees the proper folding and functionality of all Methanopyrus kandleri tRNAs); Methanopyrus kandleri [Randau 2009]

Substrates and products:
- cytosine8 in tRNA + H2O -> uracil8 in tRNA + NH3 (the enzyme is specific for C deamination at position 8, requires only the acceptor stem hairpin for activity. CDAT8 is able to recognize 30 different tRNAs mainly by interacting with the tRNA acceptor stem, including the universal 3'-CCA end, and a flexible base C8); Methanopyrus kandleri [Randau 2009]

Subunits:
- dimer (2 * 30600); Methanopyrus kandleri [Randau 2009]

Molecular weight:
- 30600 Da (2 * 30600); Methanopyrus kandleri [Randau 2009]
- 60000 Da (gel filtration); Methanopyrus kandleri [Randau 2009]

pH optimum:
- 7.9 (assay at); Methanopyrus kandleri [Randau 2009]

Temperature optimum:
- 70 °C (assay at); Methanopyrus kandleri [Randau 2009]

Crystal structure:
- sitting drop vapour diffusion. The structure of the enzyme is solved in two different crystal forms. In each form, the asymmetric unit is composed of two identical CDAT8 dimers; Methanopyrus kandleri [Randau 2009]

Cloning:
- expression in Escherichia coli; Methanopyrus kandleri [Randau 2009]

Enzyme: EC 3.5.4.35: tRNA(cytosine8) deaminase.
Class: Hydrolases > Acting on carbon-nitrogen bonds, other than peptide bonds > In cyclic amidines
Synonyms: CDAT8, MK0935
Protein:
- MK0935 (Q8TWU6); Methanopyrus kandleri [Randau 2009]
Names used:
- CDAT8; Methanopyrus kandleri [Randau 2009]
- MK0935; Methanopyrus kandleri [Randau 2009]

References:
[Randau 2009] Randau, L.; Stanley, B.; Kohlway, A.; Mechta, S.; Xiong, Y.; Soell, D. A cytidine deaminase edits C to U in transfer RNAs in archaea (2009), Science, 324, 657-659.